The monolignol biosynthetic pathway
Genome-Wide Characterization of the Lignification Toolbox in Arabidopsis. Jeroen Raes, et al. Plant Physiol. 2003 Nov;133(3):1051-1071. PMC523881, F1

The monolignol biosynthetic pathway. All the enzymatic reactions presented in the pathway have been demonstrated at least in vitro. Because of the variety in isoenzymes and kinetic properties, alternative routes through the metabolic pathway may exist. A question mark after an enzyme name means that the substrate has not been tested yet with this enzyme. For reactions with a single question mark, direct conversion has been detected, but the respective enzyme is unknown, whereas for those with a double question mark, no direct conversion has been detected.

Automatic matches of the figure's words to Homo sapiens gene names (unchecked): COMT, ACD, CAD
